MNXR107151: Tartronate semialdehyde reductase (NADP)

Reaction: (R)-glycerate (MNXM1136254) + NADP(+) (MNXM5) = H(+) (MNXM1) + 2-hydroxy-3-oxopropanoate (MNXM475) + NADPH (MNXM738702)
Mass and charge balanced.
EC numbers: 1.1.1.60 (2-hydroxy-3-oxopropionate reductase)

The same reaction in each source database:
- BiGG TRSARyr (Tartronate semialdehyde reductase (NADP)): (R)-Glycerate + Nicotinamide adenine dinucleotide phosphate = 2-Hydroxy-3-oxopropanoate + H+ + Nicotinamide adenine dinucleotide phosphate - reduced
- KEGG R01747 ((R)-glycerate:NADP+ oxidoreductase): D-Glycerate + NADP+ <=> 2-Hydroxy-3-oxopropanoate + NADPH + H+
- Rhea 18841: (R)-glycerate + NADP(+) = 2-hydroxy-3-oxopropanoate + NADPH + H(+)
- ModelSEED rxn01281 ((R)-Glycerate:NADP+ oxidoreductase; (R)-glycerate:NAD(P)+ oxidoreductase; 2-hydroxy-3-oxopropionate reductase; R01747; tartronate semialdehyde reductase): NADP + Glycerate = NADPH + H+ + Tartronate semialdehyde
- VMH TRSARry: Nicotinamide adenine dinucleotide phosphate - reduced + h + 2-Hydroxy-3-oxopropanoate => Nicotinamide adenine dinucleotide phosphate + D-glycerate
